yodN to yozD operon
Bacillus subtilis 168, SubtiWiki

Genes in order:
1. yodN (BSU_19670): unknown
2. yozD (BSU_19660): unknown
